RHEA:30167: D-erythrose 4-phosphate + dihydroxyacetone phosphate = D-sedoheptulose 1,7-bisphosphate

Left side:
- D-erythrose 4-phosphate [D-erythrose 4-phosphate(2−)]: CHEBI:16897; formula C4H7O7P, charge -2; SMILES O=C[C@H](O)[C@H](O)COP(=O)([O-])[O-]
- dihydroxyacetone phosphate [glycerone phosphate(2−)]: CHEBI:57642; formula C3H5O6P, charge -2; SMILES O=C(CO)COP(=O)([O-])[O-]
Right side:
- D-sedoheptulose 1,7-bisphosphate [sedoheptulose 1,7-bisphosphate(4−)]: CHEBI:58335; formula C7H12O13P2, charge -4; SMILES O=C(COP(=O)([O-])[O-])[C@@H](O)[C@H](O)[C@H](O)[C@H](O)COP(=O)([O-])[O-]
Reaction SMILES (left to right): [H]C(=O)[C@H](O)[C@H](O)COP(=O)([O-])[O-].O=C(CO)COP(=O)([O-])[O-]>>O=C(COP(=O)([O-])[O-])[C@@H](O)[C@H](O)[C@H](O)[C@H](O)COP(=O)([O-])[O-]
Status: approved, chemically balanced.
Cross-references: KEGG R01829; EcoCyc SEDOBISALDOL-RXN; MetaCyc SEDOBISALDOL-RXN

Enzymes curated in Swiss-Prot (1 proteins, 1 organisms):
- Escherichia coli (strain K12): fbaA, Fructose-bisphosphate aldolase class 2 (P0AB71; physiological direction right-to-left; experimental; PMID:19756045)

Literature: PMID:19756045
